Ortholog: UDP-arabinose 4-epimerase
KEGG ortholog K12448
Symbol: UXE, uxe
EC: 5.1.3.5

Reactions catalysed:
UDP-L-arabinose <=> UDP-D-xylose (R01473)

Pathways:
Amino sugar and nucleotide sugar metabolism (map00520)
Metabolic pathways (map01100)
Biosynthesis of nucleotide sugars (map01250)

Modules:
UDP-Xyl/L-Ara biosynthesis, UDP-Glc => UDP-Xyl => UDP-L-Ala (M00997)

Functional classification:
Enzymes > 5. Isomerases > 5.1  Racemases and epimerases > 5.1.3  Acting on carbohydrates and derivatives > 5.1.3.5  UDP-arabinose 4-epimerase

Genes in model organisms:
Arabidopsis thaliana (thale cress): MUR4, MEE25, AT4G20460, DUR
Oryza sativa japonica (Japanese rice): OsJ_16180, OsJ_23039, OsUEL-3

Cross-references:
COG: COG1087
GO: 0050373

References:
Burget EG et al. The biosynthesis of L-arabinose in plants: molecular cloning and characterization of a Golgi-localized UDP-D-xylose 4-epimerase encoded by the MUR4 gene of Arabidopsis. Plant Cell 15:523-31 (2003) doi:10.1105/tpc.008425
Gu X et al. Biosynthesis of UDP-xylose and UDP-arabinose in Sinorhizobium meliloti 1021: first characterization of a bacterial UDP-xylose synthase, and UDP-xylose 4-epimerase. Microbiology 157:260-9 (2011) doi:10.1099/mic.0.040758-0
